Caption: Flavonoids biosynthetic pathway in ‘Hancheng Dahongpao’ peels at different development stage. The red and green solid circles represented fold change of metabolites (G-vs-Y, Y-vs-R). Grids with color from blue to red represent log2 fold change of differentially expressed genes (G-vs-Y, Y-vs-R). PAL, phenylalanine ammonia lyase; C4H, cinnamate 4-hydroxylase; 4CL, 4-coumarate CoA ligase; CHS, chalcone synthase; CHI, chalcone isomerase; F3H, flavone 3-hydroxylase; F3’H, flavonoid 3′,-hydroxylase; F3’5’H, flavonoid 3′,5′-hydroxylase; DFR, dihydroflavonol reductase; ANS, anthocyanidin synthase; UFGT, UDP-glycose:flavonoid glycosyltransferase; FS, flavone synthase; FLS, flavonol synthase; LAR, Leucoananthcyanidin reductase
Paper: Regulation mechanisms of flavonoids biosynthesis of Hancheng Dahongpao peels (Zanthoxylum bungeanum Maxim) at different development stages by integrated metabolomics and transcriptomics analysis. Tao Zheng, et al. BMC Plant Biol. 2022;22:251. PMC9123719, F5
Pathway figure: Regulation mechanisms of flavonoids biosynthesis of Hancheng Dahongpao peels (Zanthoxylum bungeanum Maxim) at different development stages by integrated metabolomics and transcriptomics analysis
